Kinetic measurements of one enzymatic reaction
Pyrococcus furiosus: ADP-specific glucokinase (EC 2.7.1.147), glkA (Q9V2Z6). Source: Purification and characterization of a novel ADP-dependent glucokinase from the hyperthermophilic archaeon Pyrococcus furiosus (PMID 8530474).
  - forward direction; rate law Michaelis-Menten; pH 7.8, 50 °C; Km(D-Glucose) 0.00073 ± 6e-05 M, concentration(D-Glucose) 0 to 0.015 M, Vmax 0.00415 ± 0.0003 mol s^-1 g^-1, concentration(ADP) 0.004 M
  - forward direction; rate law Michaelis-Menten; pH 7.8, 50 °C; Vmax 0.003233 ± 0.00025 mol s^-1 g^-1, Km(ADP) 3.3e-05 ± 3e-06 M, concentration(ADP) 0 to 0.004 M, concentration(D-Glucose) 0.015 M
  - forward direction; pH 7.8, 100 °C; concentration(ADP) 0.002 M, concentration(D-Glucose) 0.015 M, kcat 3500 s^-1

Reaction: ADP + D-Glucose <-> AMP + Glucose 6-phosphate (SABIO-RK)